Organism: Arabidopsis thaliana
Source: PlantGSEA

Genes (136):
AT4G12280, PME44, AT1G11670, AT4G27560, IAA9, AT1G14950, AT1G78830, GLL22, AT4G33720, AT3G21770, AT4G30170, CSD2, HSP60, AT5G19890, CLH1, AT4G12510, FC1, TT5, AGL23, FLS1, RPF2, PRXCB, CYP81F4, CAD9, AT5G43190,
DMC1, PLAT1, GRF1, HSF4, AIR1, LSD1, AAP4, RHM1, PYL6, PIP2;5, F3H, AT4G27280, FER1, AT2G45290, SUS1, JAL31, SDH1-1, APS4, AT5G49600, TRX2, AT4G21910, AT4G16500, AT2G31390, SNRK2.4, RR5,
FLA7, DI21, AT1G79020, PRXR1, AT2G44310, AT1G12530, HCHIB, ERD2, AHP1, ETT, PPa5, PAO2, IBR10, LTI30, AT1G78860, AT5G64100, GLX1, PCK1, LTP2, RAP2.6, AT3G21490, DHS1, ANNAT1, AT1G03220, TMT2,
PORB, XT2, AT1G19140, NSP4, UXS4, AT1G78820, UGT85A2, FD3, SOT12, RAP2.12, AT2G24550, AT1G09740, SAM1, LOX1, APR2, GLP9, AT2G33850, GDU1, PHB, RD19, ALDH3F1, GAPCP-1, RD22, AT5G65980, FIB2,
AT1G78850, JR1, AT4G11320, BGLU21, UCC2, AOS, G6PD6, COR15B, AT2G36290, XYL1, GSTF8, ERD9, PDX1.2, ATBFRUCT1, MSRB5, SCL8, BTI1, MYB70, AT4G15390, AT1G03230, AT3G48230, KAT5, TT4, PHT1;1, SHD,
AT3G32980, G6PD5, AT2G32520, GolS1, PDE345, SEN1, VP2, GAD, OMT1, AT2G47890, AT5G51890

Gene set: RONEMUS_DCL1-9_1.5X_21D_UP
Up-regulated dcl1-9 1.5X 21d (ANOVA 0.01) (Table S4 PubmedID:16798886)
Collection: Literature
